Organism: Mus musculus

Ligands in cell-cell communication lists:
Il36rn (Interleukin-36 receptor antagonist protein): listed by OmniPath ligrecextra

Receptor: Q3U0P4